Increase, Cell membrane depolarization
Key event 1527, AOP-Wiki

Level of organisation: Cellular
Upstream events: Decreased Na/K ATPase activity; Increase, Sulfonylurea receptor binding; Overactivation, NMDARs; Inhibition GABAA receptor
Downstream events: Increase, Cell injury/death; Increase, Opening of voltage-dependent calcium channel; Opening, voltage-gated calcium channels

Part of:
- Uncoupling of oxidative phosphorylation leading to growth inhibition via decreased Na-K ATPase activity (AOP 266, as key event)
- Sulfonylureareceptor binding leading to mortality (AOP 361, as key event)
- Calcium overload in dopaminergic neurons of the substantia nigra leading to parkinsonian motor deficits (AOP 464, as key event)